# C4a-C5a:*-S2a:C1a+O4a-C1a+O5a
KEGG reaction class RC01195 (atom-type changes at the reaction centre, the different atoms and the matched atoms)

Substrate-product pairs:
  Acetyl-CoA / Acetaldehyde

Reactions:
  Acetaldehyde + CoA + NAD+ <=> Acetyl-CoA + NADH + H+ (R00228)
